Key Signaling Pathways Regulate the Development and Survival of Auditory Hair Cells
Key Signaling Pathways Regulate the Development and Survival of Auditory Hair Cells. Yao Liu, et al. Neural Plast. 2021;2021:5522717. PMC8214483, F2

Notch/Wnt/Atoh1 signaling pathways. The FGF signaling pathway interacts with the Notch signaling pathway to inhibit the activation of Wnt. Wnt acts on the upstream of Atoh1 to regulate supporting cells to transdifferentiate into hair cells.
